short internodes/stylish family transcription factor
KEGG ortholog K27807
Symbol: SRS, STY

[Functional classification]
* KEGG Orthology (KO) > Brite Hierarchies > Protein families: genetic information processing > Transcription factors
* Transcription factors > Eukaryotic type > Zinc finger > Other zinc fingers

[Genes in model organisms]
* Arabidopsis thaliana (thale cress): SRS7, AT1G32730, SRS5, SRS4, SRS3, STY1, SRS6, STY2, LRP1, SRS8, SHI
* Oryza sativa japonica (Japanese rice): 4325404, 4342046, 4344582, 4347669, 9269394, 9271471

[References]
* Kuusk S et al. Functionally redundant SHI family genes regulate Arabidopsis gynoecium development in a dose-dependent manner. Plant J 47:99-111 (2006) PMID:16740146
* Kuusk S et al. STY1 and STY2 promote the formation of apical tissues during Arabidopsis gynoecium development. Development 129:4707-17 (2002) PMID:12361963
